Glycogen
Gallus gallus, Comparative Toxicogenomics Database, MeSH D006003

Effects on cell and tissue processes:
- [nuciferine affects glycogen metabolic process] which results in increased abundance of Glycogen, in Liver (PMID 33248627)
